9-ethynylphenanthrene
Homo sapiens, Comparative Toxicogenomics Database, MeSH C096666

Interactions in context:
- 9-ethynylphenanthrene binds to and results in decreased activity of CYP1B1 protein (PMID 19563207)
